A KEGG ortholog group

Reactions catalysed:
trans,trans-Farnesyl diphosphate <=> (+)-Germacrene A + Diphosphate (R07649)

Pathways:
Sesquiterpenoid and triterpenoid biosynthesis (map00909)
Biosynthesis of secondary metabolites (map01110)

Functional classification:
Enzymes > 4. Lyases > 4.2  Carbon-oxygen lyases > 4.2.3  Acting on phosphates > 4.2.3.23  this ortholog

This ortholog is germacrene-A synthase.
KEGG ortholog K14179
Symbol: GAS
EC: 4.2.3.23

Cross-references:
RN: R07649
GO: 0034005

References:
Bouwmeester HJ et al. Isolation and characterization of two germacrene A synthase cDNA clones from chicory. Plant Physiol 129:134-44 (2002) doi:10.1104/pp.001024
